Relations of Homo sapiens WDR7 in Comparative Toxicogenomics Database, through Pathway Commons

WDR7 is affected by (-)-epigallocatechin 3-gallate [PMID 22079256]; Aflatoxin B2 alpha [PMID 30157460]; FR900359 [PMID 37730182]; Lactic Acid [PMID 30851411]; Rosiglitazone [PMID 25596134]; aflatoxin B1 [PMID 20106945, 27153756]; all-trans-retinoic acid [PMID 33167477]; antimycin A [PMID 33512557]; aristolochic acid A [PMID 33212167]; atrazine [PMID 22378314]; benzo[a]pyrene [PMID 20064835, 20106945, 21632981, 22316170, 26238291, 30157460]; benzo[a]pyrene diol epoxide I [PMID 19150397, 20382639, 26238291]; cadmium dichloride [PMID 25596134]; caffeine [PMID 35688186]; chloroacetaldehyde [PMID 25596134]; chromium(6+) [PMID 30690063]; copper(II) sulfate [PMID 19549813]; cyclosporin A [PMID 25596134]; deguelin [PMID 33512557]; diazinon [PMID 22964155]; dioxygen [PMID 25596134]; ivermectin [PMID 32959892]; paracetamol [PMID 21420995, 22230336, 33387578]; potassium chromate [PMID 22079256, 22714537]; quercetin [PMID 21632981].
WDR7 is affected by urethane [PMID 28818685]; valproic acid [PMID 29154799].